Pathway: UDP-N-acetyl-alpha-D-glucosamine biosynthesis
Organism: Bradyrhizobium sp. (strain ORS 278)

Class: Nucleotide-sugar biosynthesis

Sub-pathway: N-acetyl-alpha-D-glucosamine 1-phosphate from alpha-D-glucosamine 6-phosphate (route II)
Step 2 of 2: Bifunctional protein GlmU, gene glmU (BRADO3760), UniProt A4YUF4, EC 2.7.7.23, 2.3.1.157
  alpha-D-glucosamine 1-phosphate + acetyl-CoA = N-acetyl-alpha-D-glucosamine 1-phosphate + CoA + H(+) [RHEA:13725]
  N-acetyl-alpha-D-glucosamine 1-phosphate + UTP + H(+) = UDP-N-acetyl-alpha-D-glucosamine + diphosphate [RHEA:13509]
  Cofactors: Mg(2+)
  Location: Cytoplasm
  Evidence for the pathway: by sequence model

Sub-pathway: UDP-N-acetyl-alpha-D-glucosamine from N-acetyl-alpha-D-glucosamine 1-phosphate
Step 1 of 1: Bifunctional protein GlmU, gene glmU (BRADO3760), UniProt A4YUF4, EC 2.7.7.23, 2.3.1.157
  alpha-D-glucosamine 1-phosphate + acetyl-CoA = N-acetyl-alpha-D-glucosamine 1-phosphate + CoA + H(+) [RHEA:13725]
  N-acetyl-alpha-D-glucosamine 1-phosphate + UTP + H(+) = UDP-N-acetyl-alpha-D-glucosamine + diphosphate [RHEA:13509]
  Cofactors: Mg(2+)
  Location: Cytoplasm
  Evidence for the pathway: by sequence model
